BDP1 (SGD:S000004984)
GO-CAM causal activity model. Organism: Saccharomyces cerevisiae S288C.

Annotated activities:
- BDP1 has TFIIIC-class transcription factor complex binding; input TFC4 [PMID 12930823]
- BDP1 has TFIIIC-class transcription factor complex binding [PMID 12930823]
- BDP1 acts in DNA-templated transcription open complex formation [PMID 11387215]
- BDP1 acts in RNA polymerase III preinitiation complex assembly [PMID 11387215]
Other statements:
- BDP1 (part of transcription factor TFIIIB complex) [PMID 1458536]